MNXR167408: reaction in the MetaNetX namespace

Reaction: eicosanoyl-CoA (MNXM1103962) + 2-(9Z-octadecenoyl)-glycerol (MNXM12267) = 1-eicosanoyl-2-(9Z)-octadecenoyl-sn-glycerol (MNXM49749) + CoA (MNXM727276)
Mass and charge balanced.
Compounds:
- eicosanoyl-CoA (MNXM1103962; chebi:57380), C41H70N7O17P3S, charge -4, SMILES CCCCCCCCCCCCCCCCCCCC(=O)SCCNC(=O)CCNC(=O)[C@H](O)C(C)(C)COP(=O)([O-])OP(=O)([O-])OC[C@H]1O[C@@H](N2C=NC3=C2N=CN=C3N)[C@H](O)[C@@H]1OP(=O)([O-])[O-]
- 2-(9Z-octadecenoyl)-glycerol (MNXM12267; chebi:73990), C21H40O4, charge 0, SMILES CCCCCCCC/C=C\CCCCCCCC(=O)OC(CO)CO
- 1-eicosanoyl-2-(9Z)-octadecenoyl-sn-glycerol (MNXM49749; chebi:75470), C41H78O5, charge 0, SMILES CCCCCCCC/C=C\CCCCCCCC(=O)O[C@@H](CO)COC(=O)CCCCCCCCCCCCCCCCCCC
- CoA (MNXM727276; chebi:57287), C21H32N7O16P3S, charge -4, SMILES CC(C)(COP(=O)([O-])OP(=O)([O-])OC[C@H]1O[C@@H](N2C=NC3=C2N=CN=C3N)[C@H](O)[C@@H]1OP(=O)([O-])[O-])[C@@H](O)C(=O)NCCC(=O)NCCS

The same reaction in each source database:
- Rhea 38079: eicosanoyl-CoA + 2-(9Z-octadecenoyl)-glycerol = 1-eicosanoyl-2-(9Z)-octadecenoyl-sn-glycerol + CoA
- Rhea 77543: eicosanoyl-CoA + 2-(9Z-octadecenoyl)-glycerol = 1-eicosanoyl-2-(9Z-octadecenoyl)-glycerol + CoA
